Soluble recombinant molecule consisting of the extracellular domains of CD80 linked to the Fc domain of Ig (soluble CD80 or CD80-Fc) has the potential to maintain and facilitate T cell activation through three independent mechanisms
Novel strategies for inhibiting PD-1 pathway-mediated immune suppression while simultaneously delivering activating signals to tumor-reactive T cells. Suzanne Ostrand-Rosenberg, et al. Cancer Immunol Immunother. ;64(10):1287-1293. PMC4558214, F1

A soluble recombinant molecule consisting of the extracellular domains of CD80 linked to the Fc domain of Ig (soluble CD80 or CD80-Fc) has the potential to maintain and facilitate T cell activation through three independent mechanisms. (i) CD80-Fc could block the PD-1 suppressive pathway by binding to PD-L1 on tumor cells or activated T cells and preventing binding to PD-1 on activated T cells; (ii) CD80-Fc could activate tumor-reactive T cells by binding to PD-L1 on tumor cells and simultaneously costimulating through CD28 on T cells; (iii) CD80-Fc could prevent the tolerance induced by reverse signalling of PD-L1 through CD80 on T cells by binding to PD-L1 on tumor cells. TcR = T cell receptor; pMHC = peptide-MHC complex; APC = antigen-presenting cell; ? = CD80-Fc probably does not bind to CTLA4 although theoretically it should bind

Text mining of the figure suggests these Homo sapiens genes: APC, CD80, CD28, CTLA4
